Increased, Male offspring leads to Decline, Population
Key event relationship 1264, AOP-Wiki
Upstream event: Increased, Male offspring
Downstream event: Decline, Population

Part of:
- Juvenile hormone receptor agonism leading to male offspring induction associated population decline (AOP 201)